Extension of Telomeres

Organism: Homo sapiens
Source: Reactome R-HSA-180786

Part of: Telomere Maintenance
Contains the pathways:
- Telomere Extension By Telomerase (followed by: Telomere C-strand (Lagging Strand) Synthesis)
- Telomere C-strand (Lagging Strand) Synthesis

Telomerase acts as reverse transcriptase in the elongation of telomeres (Smogorzewska and de Lange 2004).
PMID: 15189140

Members (sub-pathways included) (52): ACD, ANKRD28, BLM, CCNA1, CCNA2, CDK2, CHTF18, CHTF8, CTC1, DKC1, DNA2, DSCC1, FEN1, GAR1, LIG1, NHP2, NOP10, PCNA, PIF1, POLA1, POLA2, POLD1, POLD2, POLD3, POLD4, POT1, PPP6C, PPP6R3, PRIM1, PRIM2, RFC1, RFC2, RFC3, RFC4, RFC5, RPA1, RPA2, RPA3, RTEL1, RUVBL1, RUVBL2, SHQ1, STN1, TEN1, TERC, TERF1, TERF2, TERF2IP, TERT, TINF2, WRAP53, WRN